squamosamide
Homo sapiens, Comparative Toxicogenomics Database, MeSH C084439

Interactions in context:
- Quercetin inhibits the reaction [squamosamide inhibits the reaction [1-Methyl-4-phenylpyridinium results in increased expression of BAX protein]] (PMID 21295016)
- squamosamide inhibits the reaction [1-Methyl-4-phenylpyridinium results in increased expression of BAX protein] (PMID 21295016)
- Quercetin inhibits the reaction [squamosamide inhibits the reaction [1-Methyl-4-phenylpyridinium results in decreased expression of BCL2 protein]] (PMID 21295016)
- squamosamide inhibits the reaction [1-Methyl-4-phenylpyridinium results in decreased expression of BCL2 protein] (PMID 21295016)
- 2-(4-morpholinyl)-8-phenyl-4H-1-benzopyran-4-one inhibits the reaction [squamosamide results in increased expression of HSF1 protein modified form] (PMID 21295016)
- Quercetin inhibits the reaction [squamosamide results in increased expression of HSF1 protein modified form] (PMID 21295016)
- squamosamide affects the localization of and results in increased expression of HSF1 protein modified form (PMID 21295016)
- squamosamide results in increased phosphorylation of and results in increased activity of HSF1 protein (PMID 21295016)
